thiosulfate disproportionation IV (rhodanese)

Source: MetaCyc pathway diagram

Processes:
1. hydrogen cyanide + thiosulfate => thiocyanate + sulfite + 2 H+
   catalysed by: thiosulfate sulfurtransferase [extracellular region]; YgaP; RhdA; GlpE; PspE [outer membrane-bounded periplasmic space] (inhibited by acetate [outer membrane-bounded periplasmic space], sulfite [outer membrane-bounded periplasmic space], sulfate [outer membrane-bounded periplasmic space], phosphate [outer membrane-bounded periplasmic space]); MstA; YOR251C [mitochondrion]; thiosulfite-cleaving enzyme (inhibited by cys, 2-mercaptoethanol)

Identifier: PWY-5350
